# [Glycogen-synthase D]
KEGG compound C03185

[Reactions]
[Glycogen-synthase D] + H2O <=> [Glycogen-synthase I] + Orthophosphate (R04156, EC 3.1.3.42)

[Comment]
Generic compound in reaction hierarchy

[Cross-references]
PubChem: 6064
